Caption: Normalized peak areas for all detected metabolites in purine metabolism. The pathway skeleton was obtained from the KEGG pathway database []. SC indicates C:N 4:1, -N indicates C:N 5:0. Error bars indicates standard deviation, * indicates p-value < 0.05, ** indicates p-value < 0.001.
Paper: Metabolomic Analysis of Response to Nitrogen-Limiting Conditions in Yarrowia spp. Sivamoke Dissook, et al. Metabolites. 2021 Jan;11(1):16. PMC7823547, F7
Pathway figure: Normalized peak areas for all detected metabolites in purine metabolism
